MNXR166114: peptidylamidoglycolate lyase

Reaction: a [peptide]-C-terminal amide + glyoxylate = a [peptide]-C-terminal (2S)-2-hydroxyglycine
Not balanced or not checked.
Compounds:
- a [peptide]-C-terminal amide (MNXM1090653; rheaG:13485)
- glyoxylate (MNXM69; chebi:36655), C2HO3, charge -1, SMILES O=CC(=O)[O-]
- a [peptide]-C-terminal (2S)-2-hydroxyglycine (MNXM1091061; rheaG:15321)
EC numbers: 4.3.2.5 (peptidylamidoglycolate lyase)

The same reaction in each source database:
- Rhea 20924: a [peptide]-C-terminal (2S)-2-hydroxyglycine = a [peptide]-C-terminal amide + glyoxylate
